Unc93b1: innate immunity interactions
Curated in InnateDB. Organism: Mus musculus.

Unc93b1 physically associates with Tlr9 (physical association). anti tag coimmunoprecipitation, macrophage, ascites, PMID 25187653